New Insights into Dietary Pterostilbene: Sources, Metabolism, and Health Promotion Effects
New Insights into Dietary Pterostilbene: Sources, Metabolism, and Health Promotion Effects. Sanjushree Nagarajan, et al. Molecules. 2022 Oct;27(19):6316. PMC9571692, F2

Anti-apoptotic pathway of pterostilbene: PTS mediates its cytoprotective effect mainly through the activation of Nrf-2, which in turn protects the mitochondrial functioning, thereby causing a reduction in the induction of pro-apoptotic factors such as cytochrome C, BAX, and caspase-3. In vascular endothelial cells, PTS protects against the initiation of apoptotic signaling by countering the effect of oxLDL in activating its receptor lectin-like oxidized low-density lipoprotein (LOX-1), thereby preventing the accumulation of P53 as well as the activation of NFκB. Moreover, PTS increases the intracellular calcium levels and promotes the cytoprotective autophagy of the cell, consequently preventing the deleterious effect of apoptosis.

Automatic matches of the figure's words to Homo sapiens gene names (unchecked): GABPA, NFE2L2, TP53, TP63, TP73, NFKB1, OLR1, CASP1, CASP2, CASP4, CASP5, CASP6, CASP8, CASP9, CASP10, CASP12, CASP14, CASP3, CASP7, BAX, PRKAA1
